Curated chemical-gene interactions, Comparative Toxicogenomics Database
Organism: Mus musculus

The compound results in increased expression of mRNA:
- Actn2, Actn3, Ankrd2, Atp2a1, Chrna1, Ckm, Cobl, Col19a1, Dmd, Dmp1, Fabp1, Gja5, Ibsp, Ky, Lmod2, Map4, Mef2c, Mybph, Myf5, Myf6, Myh1, Myh3, Myh4, Myh8, Myl1, Mylpf, Myod1, Myog, Myom2, Neb, Popdc1, Ryr1, Scn8a, Smyd1, Tnnc2, Tnni1, Tnni2, Tnnt1, Tnnt3, Tpm2, Trdn, Ttn, Unc5c, Vgll2, Xirp1 (PMID 18673383)

The compound results in increased expression of protein:
- Gja5, Myod1, Nppa (PMID 18673383)

The compound results in increased activity of protein:
- Asic1 (PMID 21307247)
- Nqo1 (PMID 12763045)

The compound results in decreased activity of protein:
- Casp7 (PMID 11281655)

The compound affects the localization of protein:
- Nfe2l2 (PMID 12763045)

Interactions in context:
- ASIC1 gene mutant form results in decreased susceptibility to the compound (PMID 21307247)
- [Aconitine co-treated with the compound] results in increased expression of BAX protein (PMID 37506855)
- [Aconitine co-treated with the compound] results in increased cleavage of CASP3 protein (PMID 37506855)
- the compound inhibits the reaction [Dexamethasone results in increased activity of CASP3 protein] (PMID 11399061)
- the compound inhibits the reaction [Dexamethasone results in increased activity of CASP8 protein] (PMID 11399061)
- the compound inhibits the reaction [Dexamethasone results in increased activity of CASP9 protein] (PMID 11399061)
- IDH2 protein mutant form results in increased abundance of the compound (PMID 27469509)
- Triazines inhibits the reaction [IDH2 protein mutant form results in increased abundance of the compound] (PMID 27469509)
- [Aconitine co-treated with the compound] results in increased expression of MCU protein (PMID 37506855)
- pimagedine inhibits the reaction [the compound results in increased activity of NQO1 protein] (PMID 12763045)
- ODC1 protein results in increased abundance of the compound (PMID 22555848)

Effects on cell and tissue processes:
- the compound inhibits the reaction [Dexamethasone results in increased apoptotic DNA fragmentation], in Thymocytes (PMID 11399061)
- the compound results in decreased apoptotic process, in B-Lymphocytes, Cell Line, Tumor (PMID 11281655)
- [Aconitine co-treated with the compound] affects ATP metabolic process, in Hippocampus, Neurons, Cell Line (PMID 37506855)
- [[Aconitine co-treated with the compound] affects ATP metabolic process] which results in decreased abundance of Adenosine Triphosphate, in Hippocampus, Neurons, Cell Line (PMID 37506855)
- [the compound co-treated with GRIN1 protein co-treated with GRIN2A protein] results in increased cell death, in Fibroblasts, Cell Line (PMID 11741727)
- the compound results in increased cell differentiation, in Embryonic Stem Cells (PMID 18673383)
- [Aconitine co-treated with the compound] affects cellular calcium ion homeostasis, in Hippocampus, Neurons, Cell Line, Mitochondria (PMID 37506855)
- [[Aconitine co-treated with the compound] affects cellular calcium ion homeostasis] which results in increased abundance of Calcium, in Hippocampus, Neurons, Cell Line, Mitochondria (PMID 37506855)
- [the compound co-treated with Aconitine] results in decreased cellular metabolic process, in Hippocampus, Neurons, Cell Line (PMID 37506855)
- [Aconitine co-treated with the compound] affects regulation of mitochondrial membrane potential, in Hippocampus, Neurons, Cell Line, Mitochondria (PMID 37506855)
- the compound affects regulation of mitochondrial membrane potential, in B-Lymphocytes, Cell Line, Tumor (PMID 11281655)
- [aristolochic acid I affects regulation of primary metabolic process] which affects the abundance of the compound, in Testis (PMID 31009690)

Compound: Spermine (MeSH D013096)
